# NtrC regulon

Organism: Roseovarius nubinhibens ISM
Source: RegPrecise 3
Regulator type: Transcription factor
Regulation mode: activator (repressor)
Size: 9 genes in 3 operons
Method: comparative genomics reconstruction; positions are relative to the first gene's start codon

Regulated operons:
Operon glnB-glnA
  Sites: TGCCCAAATTTCGGGCG at -161 (score 4.7); TGCCTAAATAATGTGCA at -141 (score 5)
  glnB (ISM_05410): Nitrogen regulatory protein P-II
  glnA (ISM_05405): Glutamine synthetase type I (EC 6.3.1.2)
Operon nifR3-ntrB-ntrC-ntrY-ntrX
  Sites: TGCTTAAATTTTGTGCA at -108 (score 5.1); TGCACAAGGATTAAGCA at -18 (score 4.7)
  nifR3 (ISM_16645): Predicted oxidoreductase, FAD binding
  ntrB (ISM_16640): Nitrogen regulation protein NR(II) (EC 2.7.3.-)
  ntrC (ISM_16635): Nitrogen regulation protein NR(I), Fis family
  ntrY (ISM_16630): Nitrogen regulation protein NtrY, sensor kinase (EC 2.7.3.-)
  ntrX (ISM_16625): Nitrogen assimilation transcriptional regulator NtrX, Fis family
Operon glnK-amtB
  Sites: CGCCCAATTTCTAGTCA at -175 (score 4.1); TGCACAAAAAATAGTCG at -146 (score 4.4)
  glnK (ISM_08965): Nitrogen regulatory protein P-II
  amtB (ISM_08960): Ammonium transporter

Biological process: Nitrogen assimilation
Effector: Phosphorylated NtrB, signal histidine kinase
Regulator family: Fis
Regulator locus tag: ISM_16635
Regulog: NtrC - Rhodobacterales
